Pathway figure: Diagram illustrating the proposed pathway mediating the effects of NAD+ generation on the quality control of aged oocytes
Paper: NMNAT2‐mediated NAD+ generation is essential for quality control of aged oocytes. Xinghan Wu, et al. Aging Cell. 2019 Jun;18(3):e12955. PMC6516161, Figure 7
Possible Homo sapiens genes, matched automatically to the figure's text: NMNAT2, SIRT1

Caption: Diagram illustrating the proposed pathway mediating the effects of NAD+ generation on the quality control of aged oocytes. Loss of NAD+ content and NMNAT2 protein results in the meiotic abnormalities and metabolic dysfunction in oocytes from old mouse. NA supplement and SIRT1 overexpression/activation could partly rescue the defective phenotype of these aged oocytes
